Notch;Other_receptors
Organism: Homo sapiens
Source: Almen2009, classes

Members (3):
NOTCH2, NOTCH3, NOTCH4